Mapk cascade
Organism: Mus musculus. WikiPathways WP251.
This pathway was inferred from Homo sapiens pathway WP422 (r95146)] with a 96.0% conversion rate.
Classified as: mitogen activated protein kinase signaling pathway

The MAPK cascades are central signaling pathways that regulate a wide variety of stimulated cellular processes, including proliferation, differentiation, apoptosis and stress response. Therefore, dysregulation, or improper functioning of these cascades, is involved in the induction and progression of diseases such as cancer, diabetes, autoimmune diseases, and developmental abnormalities.

Steps of the pathway (the order is not curated; it follows the arrows of the diagram):
1. Gi leads to RapGAPII
2. Gq leads to Plcb3
3. Plcb3 leads to (Nras, Hras, Rras, Kras) (dashed line)
4. (Nras, Hras, Rras, Kras) leads to Raf1:Araf:Braf complex
5. (Nras, Hras, Rras, Kras) leads to (Map3k3, Map3k1, Map3k12, Map3k2) (dashed line)
6. Raf1:Araf:Braf complex leads to Map2k2:Map2k1 complex
7. Map2k2:Map2k1 complex leads to Mapk3:Mapk1 complex
8. Mapk3:Mapk1 complex leads to (Elk1, Map2, Mbp)
9. (Elk1, Map2, Mbp) leads to Growth and Mitogenesis
10. (Map3k3, Map3k1, Map3k12, Map3k2) leads to Map2k2:Map2k1 complex
11. Gb and Gg leads to (Nras, Hras, Rras, Kras) (dashed line)
12. Rasa3 leads to (Nras, Hras, Rras, Kras)
13. Map2k7 leads to Map2k4
14. Map2k4 leads to Mapk10
15. Mapk10 leads to Jun
16. Jun leads to [Apoptosis]
17. Map2k6 leads to (Mapk14, Mapk12)
18. (Mapk14, Mapk12) leads to [Apoptosis]
19. (Map2k4, Map2k3) leads to (Mapk14, Mapk12)
20. Sipa1 leads to Activated Rap1GAP (also taking part, side not shown in the drawing: GTP)
21. Activated Rap1GAP inhibits (Nras, Hras, Rras, Kras)
22. Activated Rap1GAP leads to Sipa1 + GDP

Gene products (29): Mapk14, Jun, Nras, Raf1, Map2k7, Map3k3, Map3k1, Mapk3, Elk1, Map2, Map2k4, Hras, Map3k12, Mapk10, Map2k2, Mbp, Mapk12, Map2k6, Sipa1, Mapk1, Rasa3, Rras, Araf, Kras, Map3k2, Braf, Map2k1, Map2k3, Plcb3

Small molecules: GTP (CAS 2564-35-4), GDP (CAS 146-91-8)

Linked pathways: Apoptosis
Diagram labels: Complex; Stress Activated Pathways; p38 MAPK Pathway; Nucleus
Notes on components:
- Sipa1: not confirmed SwissProt ID - mu: SPA1 MOUSE
References:
- Orton RJ et al. (2008) Computational modelling reveals feedback redundancy within the epidermal growth factor receptor/extracellular-signal regulated kinase signalling pathway. IET Syst Biol. PMID 18681747
- Plotnikov A et al. (2011) The MAPK cascades: signaling components, nuclear roles and mechanisms of nuclear translocation. Biochim Biophys Acta. PMID 21167873